Disease: Lenz-Majewski syndrome
KEGG disease H01832
Also called: Lenz-Majewski hyperostotic dwarfism
Category: Congenital malformation

Lenz-Majewski syndrome (LMS), also known as Lenz-Majewski hyperostotic dwarfism, is an extremely rare syndrome characterized by osteosclerosis, intellectual disability, characteristic facies, and distinct craniofacial, dental, cutaneous and distal-limb anomalies. Mutations in the PTDSS1 gene coding one of the phosphatidylserine (PS) synthase enzymes, PSS1, have been described as causative in LMS patients. Such mutations render PSS1 insensitive to feedback inhibition by PS levels.

[Genes]
- PTDSS1 (phosphatidylserine synthase 1)

[Pathways]
- Glycerophospholipid metabolism (hsa00564)

[Classification]
- Human diseases in ICD-11 classification > 20 Developmental anomalies > Multiple developmental anomalies or syndromes > LD24  Syndromes with skeletal anomalies as a major feature

[Cross-references]
- ICD-11: LD24.1Y
- MeSH: C537115
- OMIM: 151050

[References]
- Braham RL. Multiple congenital abnormalities with diaphyseal dysplasia (Camurati-Engelmann's syndrome). Report of a case. Oral Surg Oral Med Oral Pathol 27:20-6 (1969) PMID:5249155
- Sohn M et al. Lenz-Majewski mutations in PTDSS1 affect phosphatidylinositol 4-phosphate metabolism at ER-PM and ER-Golgi junctions. Proc Natl Acad Sci U S A 113:4314-9 (2016) doi:10.1073/pnas.1525719113
- Sousa SB et al. Gain-of-function mutations in the phosphatidylserine synthase 1 (PTDSS1) gene cause Lenz-Majewski syndrome. Nat Genet 46:70-6 (2014) doi:10.1038/ng.2829
- Tamhankar PM et al. Lenz-Majewski syndrome: Report of a case with novel mutation in PTDSS1 gene. Eur J Med Genet 58:392-9 (2015) doi:10.1016/j.ejmg.2015.06.002
